Reactions of EC class 1.14.21 outside named pathways (BKMS-react)

-  (EC 1.14.21): Lolitrem E + NADPH + Oxygen + H+ <=> Lolitrem B + NADP+ + 2 H2O
   note: natural substrates
   ids: 
-  (EC 1.14.21): Terpendole J + NADPH + Oxygen + H+ <=> Terpendole C + NADP+ + 2 H2O
   note: natural substrates
   ids: